An enzyme class
Reactions measured:
- ATP + Coenzyme A + Citrate <-> ADP + Phosphate + Acetyl-CoA + Oxaloacetate

EC 2.3.3.8, ATP citrate synthase (SABIO-RK enzyme)
Other names: acetyl-CoA:oxaloacetate C-acetyltransferase [(pro-S)-carboxymethyl-forming, ADP-phosphorylating]; ATP-citric lyase; ATP:citrate oxaloacetate-lyase [(pro-S)-CH2COO-->acetyl-CoA] (ATP-dephosphorylating); acetyl-CoA:oxaloacetate acetyltransferase (isomerizing; ADP-phosphorylating); adenosine triphosphate citrate lyase; citrate cleavage enzyme; citrate-ATP lyase; citric cleavage enzyme; ATP citrate (pro-S)-lyase
Class: Transferases > Acyltransferases > Acyl groups converted into alkyl on transfer